Pathway: IMP biosynthesis via de novo pathway
Organism: Rhodococcus opacus (strain B4)

Class: Purine metabolism

Sub-pathway: 5-amino-1-(5-phospho-D-ribosyl)imidazole from N(2)-formyl-N(1)-(5-phospho-D-ribosyl)glycinamide
Step 1 of 2: Phosphoribosylformylglycinamidine synthase subunit PurL, gene purL (ROP_49190), UniProt C1ATA2, EC 6.3.5.3
  N(2)-formyl-N(1)-(5-phospho-beta-D-ribosyl)glycinamide + L-glutamine + ATP + H2O = 2-formamido-N(1)-(5-O-phospho-beta-D-ribosyl)acetamidine + L-glutamate + ADP + phosphate + H(+) [RHEA:17129]
  Location: Cytoplasm
  Function: Part of the phosphoribosylformylglycinamidine synthase complex involved in the purines biosynthetic pathway. Catalyzes the ATP-dependent conversion of formylglycinamide ribonucleotide (FGAR) and glutamine to yield formylglycinamidine ribonucleotide (FGAM) and glutamate. The FGAM synthase complex is composed of three subunits. PurQ produces an ammonia molecule by converting glutamine to glutamate. PurL transfers the ammonia molecule to FGAR to form FGAM in an ATP-dependent manner. PurS interacts with PurQ and PurL and is thought to assist in the transfer of the ammonia molecule from PurQ to PurL.
  Evidence for the pathway: by sequence model

Sub-pathway: 5-amino-1-(5-phospho-D-ribosyl)imidazole-4-carboxamide from 5-amino-1-(5-phospho-D-ribosyl)imidazole-4-carboxylate
Step 1 of 2: Phosphoribosylaminoimidazole-succinocarboxamide synthase, gene purC (ROP_49020), UniProt C1AT85, EC 6.3.2.6
  5-amino-1-(5-phospho-D-ribosyl)imidazole-4-carboxylate + L-aspartate + ATP = (2S)-2-[5-amino-1-(5-phospho-beta-D-ribosyl)imidazole-4-carboxamido]succinate + ADP + phosphate + 2 H(+) [RHEA:22628]
  Evidence for the pathway: by sequence model
